Type: protein
Organism: Homo sapiens

Curated causal relations that act on it:
- ATM (Serine-protein kinase ATM) up-regulates [this protein] by phosphorylation.
  Evidence (PMID 20019063; Homo sapiens): The phosphorylation of [this protein] by atm appears to regulate the activity of [this protein] following resection, allowing optimal rad51 loading and the completion of hr repair.
- CHEK2 (Serine/threonine-protein kinase Chk2) down-regulates the activity of [this protein] by phosphorylation.
  Evidence (PMID 20690856; Homo sapiens): Inhibition of [this protein] activity by the DDR kinase Rad53. Unlike Sae2/CtIP activation by CDK, [this protein] phosphorylation by Rad53 limits extended resection of ssDNA at uncapped telomeres and consequently minimizes further activation of the DDR.

Regulated entity: EXO1
Identifier: Q9UQ84
Protein name: Exonuclease 1